Organism: Francisella tularensis subsp. holarctica (strain OSU18)

Sub-pathway: menaquinol from 1,4-dihydroxy-2-naphthoate
Step 2 of 2: Ubiquinone/menaquinone biosynthesis C-methyltransferase UbiE, gene ubiE (FTH_0397), UniProt Q0BNE2, EC 2.1.1.163, 2.1.1.201
  a 2-demethylmenaquinol + S-adenosyl-L-methionine = a menaquinol + S-adenosyl-L-homocysteine + H(+) [RHEA:42640]
  a 2-methoxy-6-(all-trans-polyprenyl)benzene-1,4-diol + S-adenosyl-L-methionine = a 5-methoxy-2-methyl-3-(all-trans-polyprenyl)benzene-1,4-diol + S-adenosyl-L-homocysteine + H(+) [RHEA:28286]
  Function: Methyltransferase required for the conversion of demethylmenaquinol (DMKH2) to menaquinol (MKH2) and the conversion of 2-polyprenyl-6-methoxy-1,4-benzoquinol (DDMQH2) to 2-polyprenyl-3-methyl-6-methoxy-1,4-benzoquinol (DMQH2).
  Evidence for the pathway: by sequence model

Pathway: menaquinone biosynthesis (quinol/quinone metabolism) in Francisella tularensis subsp. holarctica (strain OSU18).
